Text mining of the figure suggests these Homo sapiens genes: SAMD9, HOXB8

Caption: Working model. Schematic showing the speculation that HOXB8/SAMD9 drives the proliferation, migration, and invasion of glioma cells and involves the PI3K/AKT signaling pathway.
Paper: Homeobox B8 Targets Sterile Alpha Motif Domain-Containing Protein 9 and Drives Glioma Progression. Wenping Ma, et al. Neurosci Bull. 2020 Apr;36(4):359-371. PMC7142204, F7
Pathway figure: Working model
